MNXR187593: reaction in the MetaNetX namespace

Reaction: 2 Peptides-holder (MNXM1091371) = an insulin B-chain (MNXM3621) + H2O (WATER)
Mass and charge balanced.

The same reaction in each source database:
- ModelSEED rxn47708: H2O + Insulin-B-chains = H+ + 2 Peptides-holder
